Targeting cholesterol homeostasis in hematopoietic malignancies
Targeting cholesterol homeostasis in hematopoietic malignancies. Andrea Brendolan, et al. Blood. 2022 Jan 13;139(2):165-176. PMC8814816, F1

Regulation of cholesterol homeostasis by SREBP2 and LXR. (A) In conditions of low cholesterol levels, SCAP escorts SREBP2 to Golgi apparatus, where it is cleaved and activated. Subsequently, SREBP2 binds and activates the expression of genes regulating de novo cholesterol synthesis. LXRs remain in a repressive state. (B) In conditions of high cholesterol levels, oxysterols, cholesterol, or desmosterol keeps the trimolecular complex INSIG/SCAP/SREBP2 in the ER, not allowing cholesterol synthesis. Oxysterols engage LXRs, which activate expression of the cholesterol transporters ABCA1 and ABCG1. These transporters induce the reverse cholesterol transport pathway, leading to elimination of excess cholesterol through bile acid formation and excretion.

Automatic matches of the figure's words to Homo sapiens gene names (unchecked): SCAP, ABCA1, ABCG1
